dio1 (ZFIN:ZDB-GENE-030328-41)
GO-CAM causal activity model. Organism: Danio rerio.

Annotated activities:
- dio1 acts causally upstream of or within regulation of neural retina development [genetic interaction: PMID 26802877]